Nrp2
Organism: Rattus norvegicus
Protein name: Neuropilin-2

Ligands in cell-cell communication lists:
Angptl4 (Angiopoietin-related protein 4): listed by ConnectomeDB2025; inferred from the human pair; PMID 31545295
Hgf (Hepatocyte growth factor): listed by ConnectomeDB2025; inferred from the human pair; PMID 18065694
Pgf (Placenta growth factor): listed by ConnectomeDB2025; inferred from the human pair; PMID 10748121
Sema3a (Semaphorin-3A): listed by ConnectomeDB2025; inferred from the human pair; PMID 21059704
Sema3b: listed by ConnectomeDB2025; inferred from the human pair; PMID 10196546
Sema3c: listed by ConnectomeDB2025; inferred from the human pair; PMID 10196546, 9331348
Sema3d: listed by ConnectomeDB2025; inferred from the human pair; PMID 15456815
Sema3f: listed by ConnectomeDB2025; PMID 15721238, 26156437, 9331348, 9856463
Sema3g: listed by ConnectomeDB2025; inferred from the human pair; PMID 16098142, 27880905
Vegfa (Vascular endothelial growth factor A): listed by ConnectomeDB2025; inferred from the human pair; PMID 10748121, 16621967
Vegfc (Vascular endothelial growth factor C): listed by ConnectomeDB2025; inferred from the human pair; PMID 16816121, 25752543
Vegfd (Vascular endothelial growth factor D): listed by ConnectomeDB2025; inferred from the human pair; PMID 16816121